Curated chemical-gene interactions, Comparative Toxicogenomics Database (part 41 of 110)
Organism: Homo sapiens

- [NOG protein co-treated with entinostat co-treated with the compound co-treated with 4-(5-benzo(1,3)dioxol-5-yl-4-pyridin-2-yl-1H-imidazol-2-yl)benzamide] results in increased expression of HCK mRNA (PMID 27188386)
- [NOG protein co-treated with Panobinostat co-treated with the compound co-treated with 4-(5-benzo(1,3)dioxol-5-yl-4-pyridin-2-yl-1H-imidazol-2-yl)benzamide] results in increased expression of HCK mRNA (PMID 27188386)
- [NOG protein co-treated with Valproic Acid co-treated with the compound co-treated with 4-(5-benzo(1,3)dioxol-5-yl-4-pyridin-2-yl-1H-imidazol-2-yl)benzamide] results in increased expression of HCK mRNA (PMID 27188386)
- [NOG protein co-treated with entinostat co-treated with the compound co-treated with 4-(5-benzo(1,3)dioxol-5-yl-4-pyridin-2-yl-1H-imidazol-2-yl)benzamide] results in increased expression of HCN4 mRNA (PMID 27188386)
- [NOG protein co-treated with entinostat co-treated with the compound co-treated with 4-(5-benzo(1,3)dioxol-5-yl-4-pyridin-2-yl-1H-imidazol-2-yl)benzamide] results in increased expression of HCP5 mRNA (PMID 27188386)
- [NOG protein co-treated with Phenylmercuric Acetate co-treated with the compound co-treated with 4-(5-benzo(1,3)dioxol-5-yl-4-pyridin-2-yl-1H-imidazol-2-yl)benzamide] results in decreased expression of HCP5 mRNA (PMID 27188386)
- [NOG protein co-treated with Phenylmercuric Acetate co-treated with the compound co-treated with 4-(5-benzo(1,3)dioxol-5-yl-4-pyridin-2-yl-1H-imidazol-2-yl)benzamide] results in decreased expression of HDAC4 mRNA (PMID 27188386)
- [NOG protein co-treated with trichostatin A co-treated with the compound co-treated with 4-(5-benzo(1,3)dioxol-5-yl-4-pyridin-2-yl-1H-imidazol-2-yl)benzamide] results in decreased expression of HDAC4 mRNA (PMID 27188386)
- [NOG protein co-treated with Valproic Acid co-treated with the compound co-treated with 4-(5-benzo(1,3)dioxol-5-yl-4-pyridin-2-yl-1H-imidazol-2-yl)benzamide] results in decreased expression of HDAC4 mRNA (PMID 27188386)
- [NOG protein co-treated with Phenylmercuric Acetate co-treated with the compound co-treated with 4-(5-benzo(1,3)dioxol-5-yl-4-pyridin-2-yl-1H-imidazol-2-yl)benzamide] results in decreased expression of HDAC5 mRNA (PMID 27188386)
- [NOG protein co-treated with Valproic Acid co-treated with the compound co-treated with 4-(5-benzo(1,3)dioxol-5-yl-4-pyridin-2-yl-1H-imidazol-2-yl)benzamide] results in decreased expression of HDAC5 mRNA (PMID 27188386)
- [NOG protein co-treated with Valproic Acid co-treated with the compound co-treated with 4-(5-benzo(1,3)dioxol-5-yl-4-pyridin-2-yl-1H-imidazol-2-yl)benzamide] results in decreased expression of HDAC6 mRNA (PMID 27188386)
- [NOG protein co-treated with Panobinostat co-treated with the compound co-treated with 4-(5-benzo(1,3)dioxol-5-yl-4-pyridin-2-yl-1H-imidazol-2-yl)benzamide] results in increased expression of HDAC8 mRNA (PMID 27188386)
- [NOG protein co-treated with Valproic Acid co-treated with the compound co-treated with 4-(5-benzo(1,3)dioxol-5-yl-4-pyridin-2-yl-1H-imidazol-2-yl)benzamide] results in increased expression of HDAC8 mRNA (PMID 27188386)
- [NOG protein co-treated with entinostat co-treated with the compound co-treated with 4-(5-benzo(1,3)dioxol-5-yl-4-pyridin-2-yl-1H-imidazol-2-yl)benzamide] results in decreased expression of HDAC9 mRNA (PMID 27188386)
- [NOG protein co-treated with trichostatin A co-treated with the compound co-treated with 4-(5-benzo(1,3)dioxol-5-yl-4-pyridin-2-yl-1H-imidazol-2-yl)benzamide] results in decreased expression of HDAC9 mRNA (PMID 27188386)
- [NOG protein co-treated with Valproic Acid co-treated with the compound co-treated with 4-(5-benzo(1,3)dioxol-5-yl-4-pyridin-2-yl-1H-imidazol-2-yl)benzamide] results in decreased expression of HDAC9 mRNA (PMID 27188386)
- [NOG protein co-treated with Vorinostat co-treated with the compound co-treated with 4-(5-benzo(1,3)dioxol-5-yl-4-pyridin-2-yl-1H-imidazol-2-yl)benzamide] results in decreased expression of HDAC9 mRNA (PMID 27188386)
- [NOG protein co-treated with Vorinostat co-treated with the compound co-treated with 4-(5-benzo(1,3)dioxol-5-yl-4-pyridin-2-yl-1H-imidazol-2-yl)benzamide] results in increased expression of HDC mRNA (PMID 27188386)
- [NOG protein co-treated with Valproic Acid co-treated with the compound co-treated with 4-(5-benzo(1,3)dioxol-5-yl-4-pyridin-2-yl-1H-imidazol-2-yl)benzamide] results in increased expression of HDDC2 mRNA (PMID 27188386)
- [NOG protein co-treated with Valproic Acid co-treated with the compound co-treated with 4-(5-benzo(1,3)dioxol-5-yl-4-pyridin-2-yl-1H-imidazol-2-yl)benzamide] results in decreased expression of HDGFL3 mRNA (PMID 27188386)
- [NOG protein co-treated with Phenylmercuric Acetate co-treated with the compound co-treated with 4-(5-benzo(1,3)dioxol-5-yl-4-pyridin-2-yl-1H-imidazol-2-yl)benzamide] results in decreased expression of HDHD2 mRNA (PMID 27188386)
- [NOG protein co-treated with Valproic Acid co-treated with the compound co-treated with 4-(5-benzo(1,3)dioxol-5-yl-4-pyridin-2-yl-1H-imidazol-2-yl)benzamide] results in decreased expression of HDHD2 mRNA (PMID 27188386)
- [NOG protein co-treated with mercuric bromide co-treated with the compound co-treated with 4-(5-benzo(1,3)dioxol-5-yl-4-pyridin-2-yl-1H-imidazol-2-yl)benzamide] results in decreased expression of HDLBP mRNA (PMID 27188386)
- [NOG protein co-treated with Valproic Acid co-treated with the compound co-treated with 4-(5-benzo(1,3)dioxol-5-yl-4-pyridin-2-yl-1H-imidazol-2-yl)benzamide] results in decreased expression of HDLBP mRNA (PMID 27188386)
- [NOG protein co-treated with Vorinostat co-treated with the compound co-treated with 4-(5-benzo(1,3)dioxol-5-yl-4-pyridin-2-yl-1H-imidazol-2-yl)benzamide] results in decreased expression of HDLBP mRNA (PMID 27188386)
- [NOG protein co-treated with trichostatin A co-treated with the compound co-treated with 4-(5-benzo(1,3)dioxol-5-yl-4-pyridin-2-yl-1H-imidazol-2-yl)benzamide] results in decreased expression of HEATR1 mRNA (PMID 27188386)
- [NOG protein co-treated with Valproic Acid co-treated with the compound co-treated with 4-(5-benzo(1,3)dioxol-5-yl-4-pyridin-2-yl-1H-imidazol-2-yl)benzamide] results in increased expression of HEATR3 mRNA (PMID 27188386)
- [NOG protein co-treated with Valproic Acid co-treated with the compound co-treated with 4-(5-benzo(1,3)dioxol-5-yl-4-pyridin-2-yl-1H-imidazol-2-yl)benzamide] results in increased expression of HEBP1 mRNA (PMID 27188386)
- [NOG protein co-treated with trichostatin A co-treated with the compound co-treated with 4-(5-benzo(1,3)dioxol-5-yl-4-pyridin-2-yl-1H-imidazol-2-yl)benzamide] results in decreased expression of HECTD1 mRNA (PMID 27188386)
- [NOG protein co-treated with Phenylmercuric Acetate co-treated with the compound co-treated with 4-(5-benzo(1,3)dioxol-5-yl-4-pyridin-2-yl-1H-imidazol-2-yl)benzamide] results in decreased expression of HECW2 mRNA (PMID 27188386)
- [NOG protein co-treated with belinostat co-treated with the compound co-treated with 4-(5-benzo(1,3)dioxol-5-yl-4-pyridin-2-yl-1H-imidazol-2-yl)benzamide] results in decreased expression of HEG1 mRNA (PMID 27188386)
- [NOG protein co-treated with entinostat co-treated with the compound co-treated with 4-(5-benzo(1,3)dioxol-5-yl-4-pyridin-2-yl-1H-imidazol-2-yl)benzamide] results in decreased expression of HEG1 mRNA (PMID 27188386)
- [NOG protein co-treated with Panobinostat co-treated with the compound co-treated with 4-(5-benzo(1,3)dioxol-5-yl-4-pyridin-2-yl-1H-imidazol-2-yl)benzamide] results in decreased expression of HEG1 mRNA (PMID 27188386)
- [NOG protein co-treated with p-Chloromercuribenzoic Acid co-treated with the compound co-treated with 4-(5-benzo(1,3)dioxol-5-yl-4-pyridin-2-yl-1H-imidazol-2-yl)benzamide] results in decreased expression of HEG1 mRNA (PMID 27188386)
- [NOG protein co-treated with Phenylmercuric Acetate co-treated with the compound co-treated with 4-(5-benzo(1,3)dioxol-5-yl-4-pyridin-2-yl-1H-imidazol-2-yl)benzamide] results in increased expression of HEG1 mRNA (PMID 27188386)
- [NOG protein co-treated with Valproic Acid co-treated with the compound co-treated with 4-(5-benzo(1,3)dioxol-5-yl-4-pyridin-2-yl-1H-imidazol-2-yl)benzamide] results in increased expression of HELQ mRNA (PMID 27188386)
- [NOG protein co-treated with Valproic Acid co-treated with the compound co-treated with 4-(5-benzo(1,3)dioxol-5-yl-4-pyridin-2-yl-1H-imidazol-2-yl)benzamide] results in decreased expression of HEMK2 mRNA (PMID 27188386)
- [NOG protein co-treated with entinostat co-treated with the compound co-treated with 4-(5-benzo(1,3)dioxol-5-yl-4-pyridin-2-yl-1H-imidazol-2-yl)benzamide] results in increased expression of HENMT1 mRNA (PMID 27188386)
- [NOG protein co-treated with entinostat co-treated with the compound co-treated with 4-(5-benzo(1,3)dioxol-5-yl-4-pyridin-2-yl-1H-imidazol-2-yl)benzamide] results in decreased expression of HEPH mRNA (PMID 27188386)
- [NOG protein co-treated with entinostat co-treated with the compound co-treated with 4-(5-benzo(1,3)dioxol-5-yl-4-pyridin-2-yl-1H-imidazol-2-yl)benzamide] results in increased expression of HERC5 mRNA (PMID 27188386)
- [NOG protein co-treated with mercuric bromide co-treated with the compound co-treated with 4-(5-benzo(1,3)dioxol-5-yl-4-pyridin-2-yl-1H-imidazol-2-yl)benzamide] results in increased expression of HERC5 mRNA (PMID 27188386)
- [NOG protein co-treated with Panobinostat co-treated with the compound co-treated with 4-(5-benzo(1,3)dioxol-5-yl-4-pyridin-2-yl-1H-imidazol-2-yl)benzamide] results in increased expression of HERC5 mRNA (PMID 27188386)
- [NOG protein co-treated with p-Chloromercuribenzoic Acid co-treated with the compound co-treated with 4-(5-benzo(1,3)dioxol-5-yl-4-pyridin-2-yl-1H-imidazol-2-yl)benzamide] results in increased expression of HERC5 mRNA (PMID 27188386)
- [NOG protein co-treated with trichostatin A co-treated with the compound co-treated with 4-(5-benzo(1,3)dioxol-5-yl-4-pyridin-2-yl-1H-imidazol-2-yl)benzamide] results in increased expression of HERC5 mRNA (PMID 27188386)
- [NOG protein co-treated with Valproic Acid co-treated with the compound co-treated with 4-(5-benzo(1,3)dioxol-5-yl-4-pyridin-2-yl-1H-imidazol-2-yl)benzamide] results in increased expression of HERC5 mRNA (PMID 27188386)
- [NOG protein co-treated with entinostat co-treated with the compound co-treated with 4-(5-benzo(1,3)dioxol-5-yl-4-pyridin-2-yl-1H-imidazol-2-yl)benzamide] results in increased expression of HERC6 mRNA (PMID 27188386)
- [NOG protein co-treated with Valproic Acid co-treated with the compound co-treated with 4-(5-benzo(1,3)dioxol-5-yl-4-pyridin-2-yl-1H-imidazol-2-yl)benzamide] results in increased expression of HERC6 mRNA (PMID 27188386)
- [NOG protein co-treated with mercuric bromide co-treated with the compound co-treated with 4-(5-benzo(1,3)dioxol-5-yl-4-pyridin-2-yl-1H-imidazol-2-yl)benzamide] results in increased expression of HERPUD1 mRNA (PMID 27188386)
- [NOG protein co-treated with p-Chloromercuribenzoic Acid co-treated with the compound co-treated with 4-(5-benzo(1,3)dioxol-5-yl-4-pyridin-2-yl-1H-imidazol-2-yl)benzamide] results in increased expression of HERPUD1 mRNA (PMID 27188386)
- [NOG protein co-treated with Phenylmercuric Acetate co-treated with the compound co-treated with 4-(5-benzo(1,3)dioxol-5-yl-4-pyridin-2-yl-1H-imidazol-2-yl)benzamide] results in increased expression of HERPUD1 mRNA (PMID 27188386)
- [NOG protein co-treated with Valproic Acid co-treated with the compound co-treated with 4-(5-benzo(1,3)dioxol-5-yl-4-pyridin-2-yl-1H-imidazol-2-yl)benzamide] results in increased expression of HERPUD1 mRNA (PMID 27188386)
- [NOG protein co-treated with trichostatin A co-treated with the compound co-treated with 4-(5-benzo(1,3)dioxol-5-yl-4-pyridin-2-yl-1H-imidazol-2-yl)benzamide] results in decreased expression of HERPUD2 mRNA (PMID 27188386)
- [NOG protein co-treated with p-Chloromercuribenzoic Acid co-treated with the compound co-treated with 4-(5-benzo(1,3)dioxol-5-yl-4-pyridin-2-yl-1H-imidazol-2-yl)benzamide] results in decreased expression of HES1 mRNA (PMID 27188386)
- [NOG protein co-treated with Phenylmercuric Acetate co-treated with the compound co-treated with 4-(5-benzo(1,3)dioxol-5-yl-4-pyridin-2-yl-1H-imidazol-2-yl)benzamide] results in decreased expression of HES1 mRNA (PMID 27188386)
- [NOG protein co-treated with Valproic Acid co-treated with the compound co-treated with 4-(5-benzo(1,3)dioxol-5-yl-4-pyridin-2-yl-1H-imidazol-2-yl)benzamide] results in increased expression of HES1 mRNA (PMID 27188386)
- [NOG protein co-treated with Panobinostat co-treated with the compound co-treated with 4-(5-benzo(1,3)dioxol-5-yl-4-pyridin-2-yl-1H-imidazol-2-yl)benzamide] results in increased expression of HES2 mRNA (PMID 27188386)
- [NOG protein co-treated with belinostat co-treated with the compound co-treated with 4-(5-benzo(1,3)dioxol-5-yl-4-pyridin-2-yl-1H-imidazol-2-yl)benzamide] results in decreased expression of HES5 mRNA (PMID 27188386)
- [NOG protein co-treated with entinostat co-treated with the compound co-treated with 4-(5-benzo(1,3)dioxol-5-yl-4-pyridin-2-yl-1H-imidazol-2-yl)benzamide] results in decreased expression of HES5 mRNA (PMID 27188386)
- [NOG protein co-treated with mercuric bromide co-treated with the compound co-treated with 4-(5-benzo(1,3)dioxol-5-yl-4-pyridin-2-yl-1H-imidazol-2-yl)benzamide] results in decreased expression of HES5 mRNA (PMID 27188386)
- [NOG protein co-treated with Panobinostat co-treated with the compound co-treated with 4-(5-benzo(1,3)dioxol-5-yl-4-pyridin-2-yl-1H-imidazol-2-yl)benzamide] results in decreased expression of HES5 mRNA (PMID 27188386)
- [NOG protein co-treated with p-Chloromercuribenzoic Acid co-treated with the compound co-treated with 4-(5-benzo(1,3)dioxol-5-yl-4-pyridin-2-yl-1H-imidazol-2-yl)benzamide] results in decreased expression of HES5 mRNA (PMID 27188386)
- [NOG protein co-treated with Phenylmercuric Acetate co-treated with the compound co-treated with 4-(5-benzo(1,3)dioxol-5-yl-4-pyridin-2-yl-1H-imidazol-2-yl)benzamide] results in decreased expression of HES5 mRNA (PMID 27188386)
- [NOG protein co-treated with trichostatin A co-treated with the compound co-treated with 4-(5-benzo(1,3)dioxol-5-yl-4-pyridin-2-yl-1H-imidazol-2-yl)benzamide] results in decreased expression of HES5 mRNA (PMID 27188386)
- [NOG protein co-treated with Valproic Acid co-treated with the compound co-treated with 4-(5-benzo(1,3)dioxol-5-yl-4-pyridin-2-yl-1H-imidazol-2-yl)benzamide] results in decreased expression of HES5 mRNA (PMID 27188386)
- [NOG protein co-treated with Vorinostat co-treated with the compound co-treated with 4-(5-benzo(1,3)dioxol-5-yl-4-pyridin-2-yl-1H-imidazol-2-yl)benzamide] results in decreased expression of HES5 mRNA (PMID 27188386)
- [NOG protein co-treated with Phenylmercuric Acetate co-treated with the compound co-treated with 4-(5-benzo(1,3)dioxol-5-yl-4-pyridin-2-yl-1H-imidazol-2-yl)benzamide] results in decreased expression of HES6 mRNA (PMID 27188386)
- [NOG protein co-treated with belinostat co-treated with the compound co-treated with 4-(5-benzo(1,3)dioxol-5-yl-4-pyridin-2-yl-1H-imidazol-2-yl)benzamide] results in decreased expression of HESX1 mRNA (PMID 27188386)
- [NOG protein co-treated with entinostat co-treated with the compound co-treated with 4-(5-benzo(1,3)dioxol-5-yl-4-pyridin-2-yl-1H-imidazol-2-yl)benzamide] results in decreased expression of HESX1 mRNA (PMID 27188386)
- [NOG protein co-treated with Panobinostat co-treated with the compound co-treated with 4-(5-benzo(1,3)dioxol-5-yl-4-pyridin-2-yl-1H-imidazol-2-yl)benzamide] results in decreased expression of HESX1 mRNA (PMID 27188386)
- [NOG protein co-treated with Phenylmercuric Acetate co-treated with the compound co-treated with 4-(5-benzo(1,3)dioxol-5-yl-4-pyridin-2-yl-1H-imidazol-2-yl)benzamide] results in decreased expression of HESX1 mRNA (PMID 27188386)
- [NOG protein co-treated with trichostatin A co-treated with the compound co-treated with 4-(5-benzo(1,3)dioxol-5-yl-4-pyridin-2-yl-1H-imidazol-2-yl)benzamide] results in decreased expression of HESX1 mRNA (PMID 27188386)
- [NOG protein co-treated with Valproic Acid co-treated with the compound co-treated with 4-(5-benzo(1,3)dioxol-5-yl-4-pyridin-2-yl-1H-imidazol-2-yl)benzamide] results in decreased expression of HESX1 mRNA (PMID 27188386)
- [NOG protein co-treated with mercuric bromide co-treated with the compound co-treated with 4-(5-benzo(1,3)dioxol-5-yl-4-pyridin-2-yl-1H-imidazol-2-yl)benzamide] results in increased expression of HEXA mRNA (PMID 27188386)
- [NOG protein co-treated with Phenylmercuric Acetate co-treated with the compound co-treated with 4-(5-benzo(1,3)dioxol-5-yl-4-pyridin-2-yl-1H-imidazol-2-yl)benzamide] results in decreased expression of HEXD mRNA (PMID 27188386)
- [NOG protein co-treated with entinostat co-treated with the compound co-treated with 4-(5-benzo(1,3)dioxol-5-yl-4-pyridin-2-yl-1H-imidazol-2-yl)benzamide] results in decreased expression of HEY1 mRNA (PMID 27188386)
- [NOG protein co-treated with belinostat co-treated with the compound co-treated with 4-(5-benzo(1,3)dioxol-5-yl-4-pyridin-2-yl-1H-imidazol-2-yl)benzamide] results in increased expression of HEY2 mRNA (PMID 27188386)
- [NOG protein co-treated with entinostat co-treated with the compound co-treated with 4-(5-benzo(1,3)dioxol-5-yl-4-pyridin-2-yl-1H-imidazol-2-yl)benzamide] results in increased expression of HEY2 mRNA (PMID 27188386)
- [NOG protein co-treated with Panobinostat co-treated with the compound co-treated with 4-(5-benzo(1,3)dioxol-5-yl-4-pyridin-2-yl-1H-imidazol-2-yl)benzamide] results in increased expression of HEY2 mRNA (PMID 27188386)
- [NOG protein co-treated with Valproic Acid co-treated with the compound co-treated with 4-(5-benzo(1,3)dioxol-5-yl-4-pyridin-2-yl-1H-imidazol-2-yl)benzamide] results in increased expression of HEY2 mRNA (PMID 27188386)
- [NOG protein co-treated with Phenylmercuric Acetate co-treated with the compound co-treated with 4-(5-benzo(1,3)dioxol-5-yl-4-pyridin-2-yl-1H-imidazol-2-yl)benzamide] results in decreased expression of HEYL mRNA (PMID 27188386)
- [NOG protein co-treated with trichostatin A co-treated with the compound co-treated with 4-(5-benzo(1,3)dioxol-5-yl-4-pyridin-2-yl-1H-imidazol-2-yl)benzamide] results in decreased expression of HFM1 mRNA (PMID 27188386)
- [NOG protein co-treated with trichostatin A co-treated with the compound co-treated with 4-(5-benzo(1,3)dioxol-5-yl-4-pyridin-2-yl-1H-imidazol-2-yl)benzamide] results in increased expression of HGF mRNA (PMID 27188386)
- [NOG protein co-treated with Valproic Acid co-treated with the compound co-treated with 4-(5-benzo(1,3)dioxol-5-yl-4-pyridin-2-yl-1H-imidazol-2-yl)benzamide] results in increased expression of HGF mRNA (PMID 27188386)
- [NOG protein co-treated with Vorinostat co-treated with the compound co-treated with 4-(5-benzo(1,3)dioxol-5-yl-4-pyridin-2-yl-1H-imidazol-2-yl)benzamide] results in increased expression of HGF mRNA (PMID 27188386)
- [NOG protein co-treated with entinostat co-treated with the compound co-treated with 4-(5-benzo(1,3)dioxol-5-yl-4-pyridin-2-yl-1H-imidazol-2-yl)benzamide] results in decreased expression of HGSNAT mRNA (PMID 27188386)
- [NOG protein co-treated with mercuric bromide co-treated with the compound co-treated with 4-(5-benzo(1,3)dioxol-5-yl-4-pyridin-2-yl-1H-imidazol-2-yl)benzamide] results in decreased expression of HGSNAT mRNA (PMID 27188386)
- [NOG protein co-treated with Valproic Acid co-treated with the compound co-treated with 4-(5-benzo(1,3)dioxol-5-yl-4-pyridin-2-yl-1H-imidazol-2-yl)benzamide] results in decreased expression of HGSNAT mRNA (PMID 27188386)
- [NOG protein co-treated with entinostat co-treated with the compound co-treated with 4-(5-benzo(1,3)dioxol-5-yl-4-pyridin-2-yl-1H-imidazol-2-yl)benzamide] results in decreased expression of HHAT mRNA (PMID 27188386)
- [NOG protein co-treated with belinostat co-treated with the compound co-treated with 4-(5-benzo(1,3)dioxol-5-yl-4-pyridin-2-yl-1H-imidazol-2-yl)benzamide] results in increased expression of HHEX mRNA (PMID 27188386)
- [NOG protein co-treated with entinostat co-treated with the compound co-treated with 4-(5-benzo(1,3)dioxol-5-yl-4-pyridin-2-yl-1H-imidazol-2-yl)benzamide] results in increased expression of HHEX mRNA (PMID 27188386)
- [NOG protein co-treated with Phenylmercuric Acetate co-treated with the compound co-treated with 4-(5-benzo(1,3)dioxol-5-yl-4-pyridin-2-yl-1H-imidazol-2-yl)benzamide] results in decreased expression of HHEX mRNA (PMID 27188386)
- [NOG protein co-treated with Panobinostat co-treated with the compound co-treated with 4-(5-benzo(1,3)dioxol-5-yl-4-pyridin-2-yl-1H-imidazol-2-yl)benzamide] results in increased expression of HHIP mRNA (PMID 27188386)
- [NOG protein co-treated with Phenylmercuric Acetate co-treated with the compound co-treated with 4-(5-benzo(1,3)dioxol-5-yl-4-pyridin-2-yl-1H-imidazol-2-yl)benzamide] results in increased expression of HHIP mRNA (PMID 27188386)
- [NOG protein co-treated with trichostatin A co-treated with the compound co-treated with 4-(5-benzo(1,3)dioxol-5-yl-4-pyridin-2-yl-1H-imidazol-2-yl)benzamide] results in increased expression of HHIP mRNA (PMID 27188386)
- [NOG protein co-treated with Valproic Acid co-treated with the compound co-treated with 4-(5-benzo(1,3)dioxol-5-yl-4-pyridin-2-yl-1H-imidazol-2-yl)benzamide] results in increased expression of HHIP mRNA (PMID 27188386)
- [NOG protein co-treated with Valproic Acid co-treated with the compound co-treated with 4-(5-benzo(1,3)dioxol-5-yl-4-pyridin-2-yl-1H-imidazol-2-yl)benzamide] results in increased expression of HHIP-AS1 mRNA (PMID 27188386)
- [NOG protein co-treated with Phenylmercuric Acetate co-treated with the compound co-treated with 4-(5-benzo(1,3)dioxol-5-yl-4-pyridin-2-yl-1H-imidazol-2-yl)benzamide] results in increased expression of HHIPL2 mRNA (PMID 27188386)
- [NOG protein co-treated with Valproic Acid co-treated with the compound co-treated with 4-(5-benzo(1,3)dioxol-5-yl-4-pyridin-2-yl-1H-imidazol-2-yl)benzamide] results in increased expression of HHIPL2 mRNA (PMID 27188386)
- [NOG protein co-treated with Phenylmercuric Acetate co-treated with the compound co-treated with 4-(5-benzo(1,3)dioxol-5-yl-4-pyridin-2-yl-1H-imidazol-2-yl)benzamide] results in decreased expression of HIBADH mRNA (PMID 27188386)
- the compound inhibits the reaction [vosaroxin results in decreased expression of HIF1A protein] (PMID 29800573)
- [NOG protein co-treated with mercuric bromide co-treated with the compound co-treated with 4-(5-benzo(1,3)dioxol-5-yl-4-pyridin-2-yl-1H-imidazol-2-yl)benzamide] results in decreased expression of HIF3A mRNA (PMID 27188386)
- [NOG protein co-treated with p-Chloromercuribenzoic Acid co-treated with the compound co-treated with 4-(5-benzo(1,3)dioxol-5-yl-4-pyridin-2-yl-1H-imidazol-2-yl)benzamide] results in decreased expression of HIF3A mRNA (PMID 27188386)
- [NOG protein co-treated with Phenylmercuric Acetate co-treated with the compound co-treated with 4-(5-benzo(1,3)dioxol-5-yl-4-pyridin-2-yl-1H-imidazol-2-yl)benzamide] results in decreased expression of HIF3A mRNA (PMID 27188386)
- [NOG protein co-treated with trichostatin A co-treated with the compound co-treated with 4-(5-benzo(1,3)dioxol-5-yl-4-pyridin-2-yl-1H-imidazol-2-yl)benzamide] results in decreased expression of HIF3A mRNA (PMID 27188386)
- [NOG protein co-treated with Valproic Acid co-treated with the compound co-treated with 4-(5-benzo(1,3)dioxol-5-yl-4-pyridin-2-yl-1H-imidazol-2-yl)benzamide] results in decreased expression of HIF3A mRNA (PMID 27188386)
- [NOG protein co-treated with trichostatin A co-treated with the compound co-treated with 4-(5-benzo(1,3)dioxol-5-yl-4-pyridin-2-yl-1H-imidazol-2-yl)benzamide] results in decreased expression of HINT3 mRNA (PMID 27188386)
- [NOG protein co-treated with trichostatin A co-treated with the compound co-treated with 4-(5-benzo(1,3)dioxol-5-yl-4-pyridin-2-yl-1H-imidazol-2-yl)benzamide] results in decreased expression of HIP1 mRNA (PMID 27188386)
- [NOG protein co-treated with trichostatin A co-treated with the compound co-treated with 4-(5-benzo(1,3)dioxol-5-yl-4-pyridin-2-yl-1H-imidazol-2-yl)benzamide] results in increased expression of HIRA mRNA (PMID 27188386)
- [NOG protein co-treated with mercuric bromide co-treated with the compound co-treated with 4-(5-benzo(1,3)dioxol-5-yl-4-pyridin-2-yl-1H-imidazol-2-yl)benzamide] results in decreased expression of HIVEP1 mRNA (PMID 27188386)
- [NOG protein co-treated with Valproic Acid co-treated with the compound co-treated with 4-(5-benzo(1,3)dioxol-5-yl-4-pyridin-2-yl-1H-imidazol-2-yl)benzamide] results in decreased expression of HIVEP1 mRNA (PMID 27188386)
- [NOG protein co-treated with entinostat co-treated with the compound co-treated with 4-(5-benzo(1,3)dioxol-5-yl-4-pyridin-2-yl-1H-imidazol-2-yl)benzamide] results in decreased expression of HIVEP2 mRNA (PMID 27188386)
- [NOG protein co-treated with Vorinostat co-treated with the compound co-treated with 4-(5-benzo(1,3)dioxol-5-yl-4-pyridin-2-yl-1H-imidazol-2-yl)benzamide] results in decreased expression of HIVEP2 mRNA (PMID 27188386)
- [NOG protein co-treated with entinostat co-treated with the compound co-treated with 4-(5-benzo(1,3)dioxol-5-yl-4-pyridin-2-yl-1H-imidazol-2-yl)benzamide] results in decreased expression of HIVEP3 mRNA (PMID 27188386)
- [NOG protein co-treated with entinostat co-treated with the compound co-treated with 4-(5-benzo(1,3)dioxol-5-yl-4-pyridin-2-yl-1H-imidazol-2-yl)benzamide] results in increased expression of HK1 mRNA (PMID 27188386)
- [NOG protein co-treated with Panobinostat co-treated with the compound co-treated with 4-(5-benzo(1,3)dioxol-5-yl-4-pyridin-2-yl-1H-imidazol-2-yl)benzamide] results in increased expression of HK1 mRNA (PMID 27188386)
- [NOG protein co-treated with trichostatin A co-treated with the compound co-treated with 4-(5-benzo(1,3)dioxol-5-yl-4-pyridin-2-yl-1H-imidazol-2-yl)benzamide] results in increased expression of HK1 mRNA (PMID 27188386)
- [NOG protein co-treated with Valproic Acid co-treated with the compound co-treated with 4-(5-benzo(1,3)dioxol-5-yl-4-pyridin-2-yl-1H-imidazol-2-yl)benzamide] results in increased expression of HK1 mRNA (PMID 27188386)
- the compound promotes the reaction [Silybin results in decreased expression of HK2 protein] (PMID 34053323)
- [NOG protein co-treated with trichostatin A co-treated with the compound co-treated with 4-(5-benzo(1,3)dioxol-5-yl-4-pyridin-2-yl-1H-imidazol-2-yl)benzamide] results in increased expression of HK2 mRNA (PMID 27188386)
- [NOG protein co-treated with Vorinostat co-treated with the compound co-treated with 4-(5-benzo(1,3)dioxol-5-yl-4-pyridin-2-yl-1H-imidazol-2-yl)benzamide] results in increased expression of HK2 mRNA (PMID 27188386)
- [NOG protein co-treated with Phenylmercuric Acetate co-treated with the compound co-treated with 4-(5-benzo(1,3)dioxol-5-yl-4-pyridin-2-yl-1H-imidazol-2-yl)benzamide] results in increased expression of HLA-B mRNA (PMID 27188386)
- [NOG protein co-treated with Valproic Acid co-treated with the compound co-treated with 4-(5-benzo(1,3)dioxol-5-yl-4-pyridin-2-yl-1H-imidazol-2-yl)benzamide] results in increased expression of HLA-B mRNA (PMID 27188386)
- [NOG protein co-treated with Phenylmercuric Acetate co-treated with the compound co-treated with 4-(5-benzo(1,3)dioxol-5-yl-4-pyridin-2-yl-1H-imidazol-2-yl)benzamide] results in increased expression of HLA-C mRNA (PMID 27188386)
- [NOG protein co-treated with Valproic Acid co-treated with the compound co-treated with 4-(5-benzo(1,3)dioxol-5-yl-4-pyridin-2-yl-1H-imidazol-2-yl)benzamide] results in increased expression of HLA-C mRNA (PMID 27188386)
- [NOG protein co-treated with entinostat co-treated with the compound co-treated with 4-(5-benzo(1,3)dioxol-5-yl-4-pyridin-2-yl-1H-imidazol-2-yl)benzamide] results in increased expression of HLA-DMA mRNA (PMID 27188386)
- [NOG protein co-treated with mercuric bromide co-treated with the compound co-treated with 4-(5-benzo(1,3)dioxol-5-yl-4-pyridin-2-yl-1H-imidazol-2-yl)benzamide] results in decreased expression of HLA-DMA mRNA (PMID 27188386)
- [NOG protein co-treated with Panobinostat co-treated with the compound co-treated with 4-(5-benzo(1,3)dioxol-5-yl-4-pyridin-2-yl-1H-imidazol-2-yl)benzamide] results in increased expression of HLA-DMA mRNA (PMID 27188386)
- [NOG protein co-treated with trichostatin A co-treated with the compound co-treated with 4-(5-benzo(1,3)dioxol-5-yl-4-pyridin-2-yl-1H-imidazol-2-yl)benzamide] results in increased expression of HLA-DMA mRNA (PMID 27188386)
- [NOG protein co-treated with Valproic Acid co-treated with the compound co-treated with 4-(5-benzo(1,3)dioxol-5-yl-4-pyridin-2-yl-1H-imidazol-2-yl)benzamide] results in increased expression of HLA-DMA mRNA (PMID 27188386)
- [NOG protein co-treated with Vorinostat co-treated with the compound co-treated with 4-(5-benzo(1,3)dioxol-5-yl-4-pyridin-2-yl-1H-imidazol-2-yl)benzamide] results in increased expression of HLA-DMA mRNA (PMID 27188386)
- [NOG protein co-treated with belinostat co-treated with the compound co-treated with 4-(5-benzo(1,3)dioxol-5-yl-4-pyridin-2-yl-1H-imidazol-2-yl)benzamide] results in decreased expression of HLA-DMB mRNA (PMID 27188386)
- [NOG protein co-treated with mercuric bromide co-treated with the compound co-treated with 4-(5-benzo(1,3)dioxol-5-yl-4-pyridin-2-yl-1H-imidazol-2-yl)benzamide] results in decreased expression of HLA-DMB mRNA (PMID 27188386)
- [NOG protein co-treated with Phenylmercuric Acetate co-treated with the compound co-treated with 4-(5-benzo(1,3)dioxol-5-yl-4-pyridin-2-yl-1H-imidazol-2-yl)benzamide] results in decreased expression of HLA-DMB mRNA (PMID 27188386)
- [NOG protein co-treated with mercuric bromide co-treated with the compound co-treated with 4-(5-benzo(1,3)dioxol-5-yl-4-pyridin-2-yl-1H-imidazol-2-yl)benzamide] results in decreased expression of HLA-DOA mRNA (PMID 27188386)

Compound: dorsomorphin (MeSH C516138)
